MNXR148233: Toluene,NADPH:oxogen oxidoreductase (2-hydroxylating)

Reaction: H(+) (MNXM1) + O2 (MNXM735438) + NADPH (MNXM738702) + toluene (MNXM889) = 2-hydroxytoluene (MNXM5247) + NADP(+) (MNXM5) + H2O (WATER)
Mass and charge balanced.
EC numbers: 1.14.13.7 (phenol 2-monooxygenase (NADPH))

The same reaction in each source database:
- ModelSEED rxn02540 (Toluene,NADPH:oxogen oxidoreductase (2-hydroxylating); R03560): NADPH + O2 + H+ + Toluol = H2O + NADP + o-Cresol
